Ortholog: signal-regulatory protein beta 2
KEGG ortholog K16826
Symbol: SIRPB2

## Functional classification
* KEGG Orthology (KO) > Brite Hierarchies > Protein families: signaling and cellular processes > Cell adhesion molecules
* Cell adhesion molecules > Immunoglobulin superfamily > SIRP family

## Genes in model organisms
* Homo sapiens (human): SIRPB2

## References
* van Beek EM et al. Signal regulatory proteins in the immune system. J Immunol 175:7781-7 (2005) doi:10.4049/jimmunol.175.12.7781
* Ichigotani Y et al. Molecular cloning of a novel human gene (SIRP-B2) which encodes a new member of the SIRP/SHPS-1 protein family. J Hum Genet 45:378-82 (2000) doi:10.1007/s100380070013
